NGF (nerve growth factor (beta polypeptide))
Signalling relations curated in SPIKE. Organism: Homo sapiens.

- Member of: NGFs (family)
- Downstream: NGF activates (+) NTRK1 by physical interaction. Extracted automatically from Kegg XML filespath:hsa04210 [Nykjaer 2004, PMID 14985763]
- Interacts with: NTRK1 (Y2H) [PMID 8155326, 17145710]; NGFR (IP) [PMID 14985763, 15258592]; SORCS3 [PMID 15710408]